Reaction: S-Adenosyl-L-methionine + Nogalonic acid <-> H+ + S-Adenosyl-L-homocysteine + Nogalonic acid methyl ester (SABIO-RK)
Pathways: Biosynthesis of secondary metabolites; Biosynthesis of type II polyketide products; Metabolic pathways
KEGG Reaction: R06675